Organism: Schizosaccharomyces pombe
Source: Gene Ontology annotations (PomBase)

Targets (1):
- sec3 (SPAC17G8.12), exocyst complex subunit Sec3: target of cysteine-type deubiquitinase activity, genetic interaction, during or as part of cytoplasm protein quality control by the ubiquitin-proteasome system, PMID 28765280

Protein: ubp3
Regulator gene: SPBP8B7.21, ubiquitin hydrolase Ubp3
